alpha-glucoside PTS system EIICB component
KEGG ortholog K02750
Symbol: glvC, malP, aglA
EC: 2.7.1.208, 2.7.1.-

Reactions catalysed
- Protein N(pi)-phospho-L-histidine + Maltose <=> Protein histidine + Maltose 6'-phosphate (R04111)

Pathways
- Starch and sucrose metabolism (map00500)
- Phosphotransferase system (PTS) (map02060)

Functional classification
- KEGG Orthology (KO) > Brite Hierarchies > Protein families: signaling and cellular processes > Transporters
- Enzymes > 2. Transferases > 2.7  Transferring phosphorus-containing groups > 2.7.1  Phosphotransferases with an alcohol group as acceptor > 2.7.1.208  protein-Npi-phosphohistidine---maltose phosphotransferase
- Transporters > Phosphotransferase system (PTS) > Enzyme II > Alpha-glucoside-specific II component

Genes in model organisms
- Escherichia coli K-12 MG1655: glvB, glvC
- Bacillus subtilis subsp. subtilis 168: malP

Cross-references
- COG: COG1263 COG1264
- GO: 0008982
- TC: 4.A.1.1.4 4.A.1.1.8 4.A.1.1.10 4.A.1.1.16

References
- Yamamoto H et al. Regulation of the glv operon in Bacillus subtilis: YfiA (GlvR) is a positive regulator of the operon that is repressed through CcpA and cre. J Bacteriol 183:5110-21 (2001) doi:10.1128/JB.183.17.5110-5121.2001
- Pikis A et al. Genetic requirements for growth of Escherichia coli K12 on methyl-alpha-D-glucopyranoside and the five alpha-D-glucosyl-D-fructose isomers of sucrose. J Biol Chem 281:17900-8 (2006) doi:10.1074/jbc.M601183200
- Thompson J and Pikis A. Metabolism of sugars by genetically diverse species of oral Leptotrichia. Mol Oral Microbiol 27:34-44 (2012) doi:10.1111/j.2041-1014.2011.00627.x
